Organism: Mus musculus
Assembly: Homooligomer

Components:
App processed chain (Amyloid-beta precursor protein, UniProt P12023-PRO_0000000119)

Evidence: biological system reconstruction evidence based on homology evidence used in manual assertion (ECO:0005610)
References: PMID 23106396, PMID 26719327, PMID 26898943, PMID 18568035, PMID 28197076, PMID 21593310, PMID 22820466, PMID 19242475, PMID 18216187, PMID 15190117, PMID 22179788

Complex: Amyloid-beta protein 40 oligomeric complex
Complex Portal accession: CPX-1181
Also called: pre-fibrillar amyloid-beta oligomer; prefibrillar amyloid-beta oligomer; Type 2 amyloid-beta oligomer; fibrillar amyloid-beta oligomer; Annular protofibril complex; Amyloid-beta fibrils; beta-amyloid protein 40 homooligomer; beta-amyloid protein 40 complex; beta-amyloid-40 complex; beta amyloid protein 40 complex; amyloid-beta-40 complex; amyloid beta protein 40 complex; amyloid-beta protein 40 homooligomer; amyloid-beta-40 homooligomer; amyloid beta protein 40 homooligomer; beta-amyloid-40 heterooligomer; beta amyloid protein 40 homooligomer; Abeta protein 40 complex; Type 1 amyloid-beta oligomer; ADDL complex

Protein complex involved in modulation of signaling and synaptic function in the brain, predominantly in the cerebral cortex and hippocampus. May have a role in depressing synaptic activity thus preventing excitotoxicity. Influences synaptic plasticity through various receptors, including NMDAR, mGluR and alpha7 nicotinic acetylcholine receptors (CPX-234). Mediates dendritic spine loss leading to decreased synapse density, inhibition of long-term potentiation (LTP), enhancement of long-term depression (LTD), excessive calcium influx, mitochondrial impairment, endoplasmic reticulum stress and activation of apoptotic processes. May bind plasma membrane lipids affecting their stability and leading to cytotoxicity. May affect metal ion homeostasis by chelating synaptic copper, zinc or iron ions. Mostly found in the extracellular space with a small proportion occurring as membrane-bound species. Dimers (CPX-1106) and oligomers of soluble amyloid-beta peptides are the main pathogenic species linked to Alzheimer's disease. Cellular prion protein (PrPC/PRNP, P04925) binds amyloid-beta oligomers mediating their synaptic dysfunction. Insoluble fibrils and plaques form during the latter stages of the disease. Chaperones, such as alphaB-crystallins or clusterin (Q06890), bind to misfolded oligomeric species and form long-lived complexes, thereby preventing both their further growth into fibrils and their dissociation into synaptotoxic dimers. Amyloid-beta peptide may act as transcription factor for its own precursor protein APP and its cleavage enzyme BACE1 (P56818) initiating a positive feedback mechanism that ultimately leads to amyloidogenesis and Alzheimer's disease.

Properties: Many forms of amyloid-beta oligomers exist in a dynamic equilibrium: from low-n amyloid-beta oligomer complexes such as dimers and trimers to high-n amyloid-beta oligomer complexes, such as pre-fibrilar and fibrilar oligomers to inactive fibrils. Pre-fibrilar oligomers form random coils and beta-turns and fibrils and oligomeric fibrils form anti-parallel beta-sheets. The oligomers are inherently thermodynamically more stable than the dimers.

Gene Ontology: metal ion binding (GO:0046872); amyloid-beta complex (GO:0106003); extracellular space (GO:0005615); plasma membrane (GO:0005886); negative regulation of dendritic spine maintenance (GO:1902951); positive regulation of long term synaptic depression (GO:1900454); negative regulation of long-term synaptic potentiation (GO:1900272)